RHEA:29235: a menaquinone + NADH + H(+) = a menaquinol + NAD(+)

Left side:
- a menaquinone: POLYMER:9537; formula C11H8O2(C5H8)n, charge (0)(0)n; polymer of CHEBI:16374
- NADH [NADH(2−)]: CHEBI:57945; formula C21H27N7O14P2, charge -2; SMILES NC(=O)C1=CN([C@@H]2O[C@H](COP(=O)([O-])OP(=O)([O-])OC[C@H]3O[C@@H](n4cnc5c(N)ncnc54)[C@H](O)[C@@H]3O)[C@@H](O)[C@H]2O)C=CC1
- H(+) [hydron]: CHEBI:15378; formula H, charge 1; SMILES [H+]
Right side:
- a menaquinol: POLYMER:9539; formula C11H10O2(C5H8)n, charge (0)(0)n; polymer of CHEBI:18151
- NAD(+) [NAD(1−)]: CHEBI:57540; formula C21H26N7O14P2, charge -1; SMILES NC(=O)c1ccc[n+]([C@@H]2O[C@H](COP(=O)([O-])OP(=O)([O-])OC[C@H]3O[C@@H](n4cnc5c(N)ncnc54)[C@H](O)[C@@H]3O)[C@@H](O)[C@H]2O)c1
Status: approved, chemically balanced.
Gene Ontology function: GO:0103036 NADH dehydrogenase (menaquinone) (non-electrogenic) activity
Specific form of: a quinone + NADH + H(+) = a quinol + NAD(+) (RHEA:46160)
General form of 3 reaction(s):
- menaquinone-8 + NADH + H(+) = menaquinol-8 + NAD(+) (RHEA:29243)
- 2-demethylmenaquinone-8 + NADH + H(+) = 2-demethylmenaquinol-8 + NAD(+) (RHEA:30507)
- menaquinone-7 + NADH + H(+) = menaquinol-7 + NAD(+) (RHEA:35559)

Enzymes curated in Swiss-Prot (3 proteins, 2 organisms):
- Mycobacterium tuberculosis (strain ATCC 25618 / H37Rv): ndh, Type II NADH:quinone oxidoreductase Ndh (P95160; experimental; PMID:15767566); ndhA, Type II NADH:quinone oxidoreductase NdhA (P95200; experimental; PMID:15767566)
- Staphylococcus aureus (strain NCTC 8325 / PS 47): SAOUHSC_00878, Type II NADH:quinone oxidoreductase (Q2FZV7; experimental; PMID:26172206)

Literature: PMID:15665480
